CES1 (Homo sapiens): relations recorded in Comparative Toxicogenomics Database
Gene-to-gene relations here were derived automatically, often by joining two papers through a shared chemical. They need not mean that one gene acts on the other.

CES1 catalyses a step that follows the step catalysed by ABCA1 [PMID 8049197, 11015575, 12773168, 15983222, 20655299, 22022523]; ABCG5 [PMID 8049197, 11015575, 12773168, 15696852]; ABCG8 [PMID 8049197, 11015575, 12773168, 15696852]; AGER [PMID 8049197, 11015575, 12773168, 20372816]; AKR1C3 [PMID 21049984]; ALB [PMID 18983829, 19249324, 27016408]; APOA1 [PMID 8049197, 11015575, 12773168, 15983222, 19797938, 23041272 and 1 more]; CAV3 [PMID 8049197, 11015575, 12773168, 19221014]; CETP [PMID 8049197, 11015575, 12773168]; CYP7A1 [PMID 8049197, 11015575, 12773168, 30709899]; DHCR24 [PMID 8049197, 11015575, 12773168, 23042211]; DHCR7 [PMID 8049197, 11015575, 12773168, 16446309]; FGF19 [PMID 8049197, 11015575, 12773168, 30996006]; HMGCR [PMID 8049197, 11015575, 12773168]; IL10 [PMID 12548226, 21049984]; IL1A [PMID 21049984, 21513769]; IL1B [PMID 12548226, 21049984]; IRS1 [PMID 8049197, 10591678, 11015575, 12773168]; LDLR [PMID 8049197, 11015575, 12477733, 12773168, 16477808]; MIR125A [PMID 8049197, 11015575, 12773168, 33952798]; MSR1 [PMID 8049197, 11015575, 12773168, 20372816]; MVK [PMID 8049197, 11015575, 12477733, 12773168]; NR1H4 [PMID 8049197, 11015575, 12773168, 30996006]; PLD2 [PMID 8049197, 11015575, 12773168, 16118212]; PON1 [PMID 8049197, 11015575, 12773168, 16229851, 16331452].
CES1 catalyses a step that follows the step catalysed by PPARG [PMID 8049197, 11015575, 12044893, 12773168, 16946405, 20372816]; SRC [PMID 8049197, 11015575, 12773168, 30996006]; SREBF2 [PMID 8049197, 11015575, 12773168, 16946405, 28057006, 33677747]; TNF [PMID 1993070, 19092986, 21049984]; UBE2I [PMID 8049197, 11015575, 12773168, 33677747]; VDR [PMID 8049197, 11015575, 12773168, 25498546].
CES1 catalyses a step that precedes the step catalysed by ACHE [PMID 8930175, 9311626, 30080993]; APP [PMID 21049984, 28721267]; BCHE [PMID 8930175, 9311626, 30080993]; CES2 [PMID 8930175, 9169443, 9311626]; CYP2E1 [PMID 3342084, 5013373, 7206363, 9144407, 16837570, 16858120 and 7 more]; F2 [PMID 16293890, 21049984]; PLA2G4A [PMID 21049984]; PTGS1 [PMID 20933508, 21049984]; PTGS2 [PMID 8621535, 18840450, 21049984]; TBXAS1 [PMID 21049984]; TNF [PMID 1515551, 21049984].
CES1 changes the state of ABCG2 [PMID 16954373, 18499340]; ALB [PMID 8831264, 20097249]; ALOX5 [PMID 7577949, 21049984]; BID [PMID 18499340, 18636160, 19720122, 19732952, 21049984, 21771726]; BUB1B [PMID 17464181, 18499340]; CASP3 [PMID 17283156, 17653094, 18499340, 18636160, 19540902, 19720122 and 2 more]; CASP8 [PMID 17283156, 18499340, 18636160]; CASP9 [PMID 18499340, 18636160]; CDKN1A [PMID 16043219, 17977830, 18499340]; CIDEA [PMID 18033804, 18499340]; CLDN3 [PMID 17986852, 18499340]; CTCF [PMID 17267411, 18499340]; CXCL8 [PMID 21049984, 21457203]; CYCS [PMID 18499340, 21771726]; CYP2E1 [PMID 20097249, 24924949]; DNMT3A [PMID 18499340, 19177197]; DNMT3B [PMID 18499340, 21246532]; EP300 [PMID 17977830, 18499340]; ESR1 [PMID 18499340, 19458056]; FPR1 [PMID 18499340, 19037090]; GSTM2 [PMID 18499340, 21246532]; GTF2H1 [PMID 18499340, 19117987]; H3-4 [PMID 15657354, 15959780, 18499340]; H4C1 [PMID 15657354, 18499340]; H4C11 [PMID 15657354, 18499340].
CES1 changes the state of H4C12 [PMID 15657354, 18499340]; H4C13 [PMID 15657354, 18499340]; H4C14 [PMID 15657354, 18499340]; H4C15 [PMID 15657354, 18499340]; H4C16 [PMID 15657354, 18499340]; H4C2 [PMID 15657354, 18499340]; H4C3 [PMID 15657354, 18499340]; H4C4 [PMID 15657354, 18499340]; H4C5 [PMID 15657354, 18499340]; H4C6 [PMID 15657354, 18499340]; H4C8 [PMID 15657354, 18499340]; H4C9 [PMID 15657354, 18499340]; HDAC1 [PMID 16043219, 16954373, 17464181, 18499340]; HIF1A [PMID 18394600, 18499340]; IER3 [PMID 18499340, 19117987]; IFNG [PMID 17545540, 18499340]; IL6 [PMID 20436887, 21049984, 21457203]; INS [PMID 17192482, 21049984]; KAT2B [PMID 17977830, 18499340]; MBD2 [PMID 17464181, 17986852, 18499340]; MGMT [PMID 15657354, 18499340]; MME [PMID 2144260, 19934029, 25176015, 26817948, 26990595, 27302413 and 3 more]; MMP13 [PMID 16185265, 21049984]; MMP2 [PMID 16185265, 21049984]; MMP9 [PMID 16185265, 21049984].
CES1 changes the state of MPO [PMID 3111576, 21049984]; NFKB1 [PMID 18499340, 19117987]; NOX1 [PMID 20832062, 21049984]; NR1H4 [PMID 15307955, 21049984]; PARP1 [PMID 10403056, 18499340, 18636160, 19540902, 19732952, 21049984 and 2 more]; PDGFB [PMID 18499340, 23423710]; PPARA [PMID 10403814, 15491415, 21049984]; PTGS2 [PMID 9146894, 21049984]; PTK2 [PMID 16704987, 17019711, 18499340, 18636160, 19540902, 19720122 and 4 more]; RAB6C [PMID 18499340, 18992151]; RARB [PMID 15959780, 18499340]; RELA [PMID 18499340, 19117987]; RXRA [PMID 16258897, 21049984]; SIN3A [PMID 16954373, 18499340]; SLC25A1 [PMID 18499340, 18706393]; SP1 [PMID 17986852, 18033804, 18499340, 18706393, 21246532]; SP3 [PMID 17986852, 18033804, 18499340]; SPARC [PMID 18499340, 19177197]; STC2 [PMID 18394600, 18499340]; TERT [PMID 17267411, 18499340]; TFAP2C [PMID 18499340, 19458056]; TP53 [PMID 17977830, 18499340, 18992151, 19037090, 30818834].
CES1 controls consumption of (+)-trans-(S)-allethrin [PMID 19249324]; (2-nitrophenyl)acetic acid [PMID 23123248]; (4-nitrophenyl)acetic acid [PMID 11950785]; 2-naphthol [PMID 12837533]; 2-nitrophenol [PMID 12837533]; 4-methylumbelliferyl acetate [PMID 9311626]; 4-nitrophenol [PMID 12837533]; 4-nitrophenyl acetate [PMID 10518925, 18485328, 20097249]; Delapril hydrochloride [PMID 9300133]; Mitragynine [PMID 25445008]; Soman [PMID 12679808]; Temocapril hydrochloride [PMID 9300133, 15908471]; aniracetam [PMID 9300133]; bioresmethrin [PMID 16387282, 19249324, 19761868]; bis(2-ethylhexyl) phthalate [PMID 36657734]; cannabinoid [PMID 35788413]; capecitabine [PMID 15687373]; cholesterol [PMID 8049197, 11015575, 12773168]; cocaine [PMID 7980644, 9169443, 9311626, 12679808, 12725862, 12773168 and 1 more]; cyhalothrin [PMID 19249324]; cypermethrin [PMID 16359636]; deltamethrin [PMID 18983829, 19249324]; dibutyl phthalate [PMID 36657734]; dimethocaine [PMID 25445008]; felbamate [PMID 35786679].
CES1 controls consumption of fenvalerate [PMID 19249324]; heroin [PMID 8930175, 9311626, 12679808, 12773168]; imidapril [PMID 9300133, 31268531]; irinotecan [PMID 15100172]; methylphenidate [PMID 15082749, 18485328, 20097249, 25445008]; oseltamivir [PMID 18983829, 35278473]; p-nitrophenyl butyrate [PMID 11950785]; permethrin [PMID 16359636, 16387282, 18983829]; pethidine [PMID 10381793]; prostaglandin F2alpha [PMID 21049984]; ramipril [PMID 25445008]; remdesivir [PMID 34774545]; sacubitril [PMID 27633002]; sarin [PMID 12679808].
CES1 controls expression of ACACA [PMID 25743752]; PRKAA1 [PMID 25743752]; SULT2A1 [PMID 19249324].
CES1 controls production of 4-nitrophenol [PMID 20097249]; 5'-Deoxy-5-fluorocytidine [PMID 15687373]; 5-aza-2'-deoxycytidine [PMID 18499340]; 6-Acetylmorphine [PMID 8930175, 9311626]; Cocaethylene [PMID 9311626, 12773168]; arachidonic acid [PMID 21049984]; ecgonine benzoate [PMID 7980644, 9169443, 9311626, 12725862]; oseltamivir acid [PMID 35278473]; ritalinic acid [PMID 20097249]; temocaprilat [PMID 15908471].
CES1 has its expression controlled by CAT [PMID 21951919]; NFE2L2 [PMID 19715681].
CES1 has its state changed by ACHE [PMID 9311626, 30080993]; BCHE [PMID 9311626, 30080993]; CES2 [PMID 8930175, 9311626]; ESR1 [PMID 16282638, 20079722]; IGF1 [PMID 16282638, 18755261]; IL1B [PMID 16282638, 20621171]; IL6 [PMID 16282638, 20621171]; NR1H3 [PMID 16282638, 20079722]; NR1H4 [PMID 16282638, 20079722]; NR1I2 [PMID 16282638, 20079722]; NR1I3 [PMID 16282638, 20079722]; PPARG [PMID 16282638, 20079722]; TNF [PMID 16282638, 20621171]; VDR [PMID 16282638, 20079722].
CES1 is affected by (-)-epigallocatechin 3-gallate [PMID 37353134]; 1-chloro-2,4-dinitrobenzene [PMID 19524605]; 2,3,7,8-tetrachlorodibenzodioxine [PMID 21570461, 22574217, 26377647]; 2,4,6-trinitrobenzenesulfonic acid [PMID 19524605, 22609641]; 2-tert-butylhydroquinone [PMID 19715681]; 27-Hydroxycholesterol [PMID 19761868]; 3-methylcholanthrene [PMID 10640517]; 4,4'-sulfonyldiphenol [PMID 34186270]; 4-Methylumbelliferyl heptanoate; 4-hydroxynon-2-enal [PMID 21878322]; 4-nitrophenyl acetate; 6-Acetylmorphine; Acetylglucosamine [PMID 18047607]; Atropine [PMID 9311626]; Bavachinin [PMID 26560012]; Bisphenol A glycidylmethacrylate [PMID 21951919]; Bisphenol B [PMID 34186270]; CGP 52608 [PMID 28238834]; Dasatinib [PMID 20579391]; Dihydrocorynantheine [PMID 37716419]; Dihydrokavain [PMID 35278473]; Homatropine; Lactic Acid [PMID 30851411]; Magnolol; Methysticin [PMID 35278473].
CES1 is affected by Mitragynine [PMID 37716419]; N(alpha)-methyl-L-tryptophan [PMID 31054353]; N-nitrosodimethylamine [PMID 17547211]; Octicizer [PMID 31268531]; Phosphorus [PMID 17715259]; Rosiglitazone [PMID 15381068]; SB 203580 [PMID 21237253]; Selenium [PMID 19244175]; Tropacocaine [PMID 9311626]; Vitamin E [PMID 19244175]; Yangonin [PMID 35278473]; acridines [PMID 23123248]; aflatoxin B1 [PMID 30157460]; all-trans-retinoic acid [PMID 33167477]; amiodarone [PMID 21163907]; ampicillin [PMID 22609641]; arachidonic acid [PMID 19761868, 37353134]; aripiprazole [PMID 20097249]; asbestos [PMID 22398240]; avobenzone [PMID 31016361]; azinphos-methyl [PMID 26790371]; benzo[a]pyrene [PMID 27901495]; benzylpenicillin [PMID 22609641]; beta-naphthoflavone [PMID 32858204]; bis-4-nitrophenyl phosphate [PMID 23123248].
CES1 is affected by bisphenol A [PMID 25181051, 27685785, 30903817]; butanal [PMID 26079696]; butylated hydroxyanisole [PMID 18227147]; cannabidiol [PMID 27918106]; cantharidin [PMID 32726682]; chlorpyrifos [PMID 24373905, 26790371, 36858108]; cholesterol [PMID 8049197]; ciglitazone [PMID 11409902]; cinnamaldehyde [PMID 19524605]; cocaine [PMID 8930175, 9311626]; copper(II) sulfate [PMID 19549813]; corylin [PMID 26560012]; crocidolite asbestos [PMID 29553831]; cyclosporin A [PMID 21163907]; cylindrospermopsin [PMID 23726867]; dexamethasone [PMID 10640517, 25047013]; dextropropoxyphene; entinostat [PMID 27188386]; everolimus [PMID 24727322]; flame retardant [PMID 31268531]; flucloxacillin; fluoxetine [PMID 20097249]; galaxolide [PMID 22489002]; heroin; hydroquinone [PMID 31256213].
CES1 is affected by iron trichloride [PMID 37353134]; isobavachalcone [PMID 26560012]; lipid; lipopolysaccharide [PMID 21237253]; naloxone; neobavaisoflavone [PMID 26560012]; nickel atom [PMID 25583101]; p-nitrophenyl butyrate; paracetamol [PMID 21163907, 22230336, 26690555]; paraoxon [PMID 11950785, 25250848]; paricalcitol [PMID 17715259]; perphenazine [PMID 20097249]; pethidine; phenobarbital [PMID 10640517, 35881160]; phenoxymethylpenicillin [PMID 22609641]; phenylmethanesulfonyl fluoride [PMID 11950785]; pioglitazone [PMID 15381068]; pirinixic acid [PMID 11409902]; prostaglandin J2 [PMID 11409902]; protein kinase inhibitor [PMID 28003376]; rifampicin [PMID 10640517]; rivastigmine [PMID 23123248]; rotenone [PMID 33512557]; selenomethylselenocysteine [PMID 15897249]; simvastatin [PMID 34774545].
CES1 is affected by sulforaphane [PMID 19715681, 26833863]; tacrine [PMID 12725862]; tanespimycin [PMID 31370342]; thioridazine [PMID 20097249]; triphenyl phosphate [PMID 31268531]; valproic acid [PMID 28001369, 29154799].
CES1 is in a complex with NFE2L2; RORA.